DUSP5
Type: protein
Organism: Homo sapiens
Identifier: Q16690
Protein name: Dual specificity protein phosphatase 5

Targets:
DUSP5 down-regulates ERK1/2 (protein family) by dephosphorylation. PMID 10224087
DUSP5 down-regulates Gbeta (protein family) by dephosphorylation. PMID 10224087
DUSP5 down-regulates MAPK1 by dephosphorylation. PMID 10224087, PMID 15713638
DUSP5 down-regulates MAPK14 by dephosphorylation. PMID 20626350
DUSP5 down-regulates MAPK3 by dephosphorylation. PMID 10224087